SCF E3 ubiquitin ligase complex, FBXL21 variant
Organism: Homo sapiens
Complex Portal accession: CPX-2748
Also called: CRL1-FBXL21 complex; SCF-21 complex
Assembly: Heterotetramer

E3 ubiquitin ligase which catalyzes the transfer of ubiquitin from an E2 enzyme to a substrate bound to a substrate receptor by promoting the formation of an isopeptide bond between the Ub carboxy-terminus and specific lysine side chains on the substrate. SCF-FBXL21 target proteins include CRY1 (Q16526)/CRY2 (Q49AN0) to which it binds with a higher affinity than does SCF-FBXL3 (CPX-3291). In the nucleus, where both FBXL21 and FBXL3 are present, FBXL21 sequesters CRY proteins from FBXL3 and protects them from FBXL3-induced proteasomal degradation. In the cytosol, where FBXL3 is absent, FBXL21 triggers the slow degradation of CRY1/2 thus playing a role in maintaining circadian clock oscillations.

Properties: The cullin protein (CUL1) acts as an assembly factor that provides a scaffold for assembly of a RING box-domain protein (RBX1), the adaptor protein (SKP1) and a substrate receptor. CUL1 consists of an N-terminal helical region that adopts a long stalk-like structure and binds the SKP1-F box protein, and a C-terminal globular domain that binds RBX1. CUL1 binds the SKP1-F box protein complex through the N-terminal portion of its first cullin repeat interacting with both SKP1 and the F-box motif

Gene Ontology: ubiquitin binding (GO:0043130); SCF-dependent proteasomal ubiquitin-dependent protein catabolic process (GO:0031146); SCF ubiquitin ligase complex (GO:0019005); regulation of circadian rhythm (GO:0042752); ubiquitin protein ligase activity (GO:0061630)

Components:
RBX1 (E3 ubiquitin-protein ligase RBX1, UniProt P62877), 1 copy
SKP1 (S-phase kinase-associated protein 1, UniProt P63208), 1 copy
CUL1 (Cullin-1, UniProt Q13616), 1 copy
FBXL21P (Putative F-box/LRR-repeat protein 21, UniProt Q9UKT6), 1 copy

EC: 2.3.2.27
PDB structures: 1LDJ
Evidence: biological system reconstruction evidence based on paralogy evidence used in manual assertion (ECO:0005546)
References: PMID 34445249, PMID 11961546, PMID 33234069, PMID 15520277, PMID 23452855